# CYP1B1 (Cytochrome P450 1B1, Q16678), Homo sapiens

Lipid metabolism enzyme curated in SwissLipids (SLP:000001331). Curated reactions: 14.

1. 17beta-estradiol + O2 + reduced-[NADPH--hemoprotein reductase] => H2O + 2-hydroxy-17beta-estradiol + oxidized-[NADPH--hemoprotein reductase] + H+ (RHEA:47213)
2. O2 + 17beta-estradiol + reduced-[NADPH--hemoprotein reductase] => H2O + 4-hydroxy-17beta-estradiol + oxidized-[NADPH--hemoprotein reductase] + H+ (RHEA:47281)
3. O2 + estrone + reduced-[NADPH--hemoprotein reductase] => 2-hydroxyestrone + H2O + H+ + oxidized-[NADPH--hemoprotein reductase] (RHEA:47209)
4. estrone + O2 + reduced-[NADPH--hemoprotein reductase] => H2O + 4-hydroxyestrone + oxidized-[NADPH--hemoprotein reductase] + H+ (RHEA:47293)
5. (5S)-hydroperoxy-(6E,8Z,11Z,14Z)-eicosatetraenoate => 5-oxo-ETE + H2O (RHEA:48633)
6. 12(S)-HPETE => 12-oxo-(5Z,8Z,10E,14Z)-eicosatetraenoate + H2O (RHEA:37948)
7. 15(S)-HPETE => 15-oxo-(5Z,8Z,11Z,13E)-eicosatetraenoate + H2O (RHEA:48637)
8. (13S)-hydroperoxy-(9Z,11E)-octadecadienoate => H2O + 13-oxo-9Z,11E-ODE (1-) (RHEA:48717)
9. O2 + reduced-[NADPH--hemoprotein reductase] + (5Z,8Z,11Z,14Z)-eicosatetraenoate => (14R,15S)-epoxy-(5Z,8Z,11Z)-eicosatrienoate + oxidized-[NADPH--hemoprotein reductase] + H2O + H+ (RHEA:49861)
10. (5Z,8Z,11Z,14Z)-eicosatetraenoate + O2 + reduced-[NADPH--hemoprotein reductase] => H2O + oxidized-[NADPH--hemoprotein reductase] + H+ + (11S,12R)-epoxy-(5Z,8Z,14Z)-eicosatrienoate (RHEA:49877)
11. (5Z,8Z,11Z,14Z)-eicosatetraenoate + O2 + reduced-[NADPH--hemoprotein reductase] => oxidized-[NADPH--hemoprotein reductase] + (11R,12S)-epoxy-(5Z,8Z,14Z)-eicosatrienoate + H2O + H+ (RHEA:49881)
12. reduced-[NADPH--hemoprotein reductase] + O2 + (5Z,8Z,11Z,14Z)-eicosatetraenoate => H+ + H2O + oxidized-[NADPH--hemoprotein reductase] + (8R,9S)-epoxy-(5Z,11Z,14Z)-eicosatrienoate (RHEA:49885)
13. 1 all-trans-retinol + 1 FMNH2 + 1 O2 => 1 H+ + 2 H2O + 1 FMN + 1 All-trans-retinal (RHEA:42093)
14. 1 All-trans-retinal + 1 O2 + 1 FMNH2 => 1 H2O + 2 H+ + 1 FMN + 1 all-trans-retinoate (RHEA:42089)